Organism: Lactobacillus rhamnosus GG
Source: RegPrecise 3
Regulator type: RNA regulatory element
Size: 11 genes in 1 operons
Method: comparative genomics reconstruction; positions are relative to the first gene's start codon

Regulated operons:
Operon hisZ-hisG-hisD-LGG_01442-hisB-hisH-hisA-hisF-hisI-hisE-hisC
  Element: CCATGAAGTTGTGAT... at -375 (score 99.6)
  hisZ (LGG_01445): ATP phosphoribosyltransferase regulatory subunit (EC 2.4.2.17)
  hisG (LGG_01444): ATP phosphoribosyltransferase catalytic subunit (EC 2.4.2.17)
  hisD (LGG_01443): Histidinol dehydrogenase (EC 1.1.1.23)
  LGG_01442: predicted ORF
  hisB (LGG_01441): Imidazoleglycerol-phosphate dehydratase (EC 4.2.1.19)
  hisH (LGG_01440): Imidazole glycerol phosphate synthase amidotransferase subunit (EC 2.4.2.-)
  hisA (LGG_01439): Phosphoribosylformimino-5-aminoimidazole carboxamide ribotide isomerase (EC 5.3.1.16)
  hisF (LGG_01438): Imidazole glycerol phosphate synthase cyclase subunit (EC 4.1.3.-)
  hisI (LGG_01437): Phosphoribosyl-AMP cyclohydrolase (EC 3.5.4.19)
  hisE (LGG_01436): Phosphoribosyl-ATP pyrophosphatase (EC 3.6.1.31)
  hisC (LGG_01435): Histidinol-phosphate aminotransferase (EC 2.6.1.9) @ Biosynthetic Aromatic amino acid aminotransferase beta (EC 2.6.1.57)

Regulon: T-box(His) regulon
Biological process: Amino acid metabolism
Effector: His-tRNA
Regulator family: RF00230
Regulog: T-box(His) - Lactobacillaceae
